Equation: chondroitin 4'-sulfate = dermatan 4'-sulfate
Left side:
- chondroitin 4'-sulfate: POLYMER:9829; formula H2O(C14H19NO14S)n, charge (0)(-2)n; polymer of CHEBI:58422
Right side:
- dermatan 4'-sulfate: POLYMER:9965; formula H2O(C14H19NO14S)n, charge (0)(-2)n; polymer of CHEBI:58465
Status: approved, chemically balanced.

Enzymes curated in Swiss-Prot (3 proteins, 3 organisms):
- Homo sapiens (Human): DSE (Q9UL01; experimental; PMID:16505484, PMID:19004833, PMID:7092807)
- Bos taurus (Bovine): DSE (P0C2H4; curator inference; PMID:16505484)
- Mus musculus (Mouse): Dse (Q8BLI4; by similarity)

Literature: PMID:16505484, PMID:7092807, PMID:19004833

Enzyme classification: EC 5.1.3.19, chondroitin-glucuronate 5-epimerase
Gene Ontology function: GO:0047757 chondroitin-glucuronate 5-epimerase activity
Cross-references: MetaCyc CHONDROITIN-GLUCURONATE-5-EPIMERASE-RXN; KEGG R04104
Rhea entry RHEA:21084.
